mmu-miR-126a-5p
Gallus gallus, miRTarBase

Content: experimentally tested microRNA to target interactions; genes are those of the organism named

Repressed targets with strong evidence (1):
- SETD5 (SET domain containing 5): Luciferase reporter assay, qRT-PCR; PMID 24562769
